# TGM2
Type: protein
Organism: Homo sapiens
Identifier: P21980
Protein name: Protein-glutamine gamma-glutamyltransferase 2

Targets:
TGM2 acts, with unknown effect, on H3C1 by phosphorylation at Ser11. PMID 16407273
TGM2 acts, with unknown effect, on Histone H3 (protein family) by phosphorylation. PMID 16407273